Organism: Mycobacterium avium (strain 104)

Sub-pathway: AMP from IMP
Step 1 of 2: Adenylosuccinate synthetase, gene purA (MAV_4777), UniProt A0QLW6, EC 6.3.4.4
  IMP + L-aspartate + GTP = N(6)-(1,2-dicarboxyethyl)-AMP + GDP + phosphate + 2 H(+) [RHEA:15753]
  Cofactors: Mg(2+)
  Location: Cytoplasm
  Evidence for the pathway: by sequence model

Pathway: AMP biosynthesis via de novo pathway (purine metabolism) in Mycobacterium avium (strain 104).
